CYP11A1
Organism: Homo sapiens

Complexes listed under this subunit:
22Hydroxycholesterol_byCYP11A1: CYP11A1 [CellChatDB, CellPhoneDB]